Transport systems of one family in the Transporter Classification Database (β-Barrel Porins).

The p13 porin (Ostberg et al. 2002). P13 displays a general (non-specific) channel-forming activity of 0.6 nanosiemens in 1 m KCl, has no preference for either cations or anions and shows no voltage-gating up to ±100 mV. The native P13 protein complex has a high molecular mass of about 300 kDa and is composed only of P13 monomers. The channel diameter was estimated to be about 1.4 nm with a 400-Da molecular mass cut-off (Bárcena-Uribarri et al. 2014).
Example: p13 porin of Borrelia burgdorferi [Spirochetes (Borrelia species)]
Substrates: molecule
Protein: B1U21_RS02920 (Q7BSC0) - Membrane protein P13 -   - 4 TMS - Membrane / Multi-pass membrane protein
PMIDs: 11292755, 9403685, 14993304

The BBA01 proteinBacteriaBBA01 porin of Borrelia burgdorferi (O50896)
Substrates: molecule
Protein: O50896 - BBA01 porin - Borrelia burgdorferi (Lyme disease spirochete) - 4 TMS - Plastid / Multi-pass membrane protein
PMIDs: 9403685

P13 homologue
Example: P13 homologue of Sphaerochaeta globosa [Spirochaetes]
Substrates: molecule
Protein: F0RWP8 - Membrane P13 - Sphaerochaeta globosa (strain ATCC BAA-1886 / DSM 22777 / Buddy) - 5 TMS

Together, these records describe The Borrelia Porin p13 (BP-p13) Family (TC 1.B.36).